Organism: Homo sapiens

Regulation collected from pathway and interaction resources:
1. SEMA3A (Semaphorin-3A) acts on [this complex] [CellChatDB, CellPhoneDB, ICELLNET; PMID 27533782, 20026901]
2. SEMA3B (Semaphorin-3B) acts on [this complex] [CellChatDB; PMID 27533782]
3. SEMA3C (Semaphorin-3C) acts on [this complex] [CellChatDB; PMID 27533782]
4. SEMA3D (Semaphorin-3D) acts on [this complex] [CellChatDB; PMID 27533782]
5. SEMA4A (Semaphorin-4A) acts on [this complex] [CellChatDB, Cellinker; PMID 27533782]

Intercellular roles and location: adhesion, cell adhesion, cell surface, extracellular, intracellular, plasma membrane, plasma membrane transmembrane, receptor, transmembrane

Target: NRP1+PLXNA3
Identifier: complex of O14786_P51805